One subsystem of Model Exported from COBRA Toolbox (BioModels MODEL2408040004), a genome-scale metabolic model of an unnamed organism: 5 reactions and 5 genes.

1. BUTAN3, EC 2.3.1.8
   Orthophosphate + Acetyl-CoA ⇌ CoA + Acetyl phosphate  (cytoplasm)
   Genes: COBRAProtein49 [MELS_0670]

2. BUTAN4, EC 2.7.2.1
   Adenosine 5'-diphosphate + Acetyl phosphate ⇌ Adenosine 5'-triphosphate + Acetate  (cytoplasm)
   Genes: COBRAProtein50 [MELS_2048]

3. PYR2, EC 2.7.9.2
   Adenosine 5'-triphosphate + H2O + Pyruvate → Orthophosphate + Phosphoenolpyruvate + Adenosine 5'-monophosphate  (cytoplasm)
   Genes: COBRAProtein112 [MELS_0031]

4. PYR6, EC 4.1.1.49
   Adenosine 5'-triphosphate + Oxaloacetate → Adenosine 5'-diphosphate + Phosphoenolpyruvate + CO2  (cytoplasm)
   Genes: COBRAProtein114 [MELS_2056]

5. PYR5, EC 1.1.1.27
   Pyruvate + Hydron + NADH ⇌ NAD+ + L-Lactate  (cytoplasm)
   Genes: COBRAProtein37 [MELS_1294]

Genes: COBRAProtein49, COBRAProtein50, COBRAProtein112, COBRAProtein37, COBRAProtein114

Subsystem: Pyruvate metabolism